A compound

Properties:
- Formula: C30H50O
- Exact mass: 426.3862
- Mol weight: 426.72

Classification:
- Lipids > PR  Prenol lipids > PR01 Isoprenoids > PR0106 C30 isoprenoids (triterpenes) > PR010618 Taraxastane, ursane and bauerane triterpenoids
- Phytochemical compounds > Terpenoids > Triterpenoids (C30) > Dammarenes

The compound described above: Taraxasterol
KEGG compound C08636

Cross-references:
- CAS: 1059-14-9
- PubChem: 10829
- LIPIDMAPS: LMPR0106180006
- KNApSAcK: C00003757
- NIKKAJI: J7.231A
